Pathway figure: Glucosinolates from Cruciferous Vegetables (Brassicaceae) in Gastrointestinal Cancers: From Prevention to Therapeutics
Paper: The Role of Glucosinolates from Cruciferous Vegetables (Brassicaceae) in Gastrointestinal Cancers: From Prevention to Therapeutics. Catarina Melim, et al. Pharmaceutics. 2022 Jan;14(1):190. PMC8777706, F4
Candidate Homo sapiens genes, from OCR of the figure and alias matching: RELA, SYT1, GORASP1, WNK1, CD40, ARHGEF7, ASCC1, H3P40, NFKB1, KEAP1, GABPA, NFE2L2, MAF, MAFA, MAFB, MAFF, MAFG, MAFK

Caption: The cancer-preventive mechanism of sulforaphane through the NF-kB pathway (A) and the Nrf2 pathway (B). (A)—Sulforaphane can inhibit the phosphorylation of IkB and consequently the nuclear translocation of the subunit p65 of NF-κB, which affects the transcription of pro-inflammatory genes. (B)—Sulforaphane alters the interaction between Nrf2 and Keap-1, releasing Nrf2 and inducing its nuclear translocation. Subsequently, this transcriptional factor upregulates the expression of phase II enzymes and antioxidant enzymes. ARE: antioxidant response element; IκB: inhibitor of kappa B; Keap-1: Kelch-like ECH-associated protein 1; MAF: Nrf2 transcriptional cofactor; Nrf2: nuclear factor E2-related factor 2; ROS: reactive oxygen species. Adapted from [,].
